MNXR175548: long-chain-alcohol dehydrogenase

Reaction: 2 NADH + Long-Chain-Carboxylates = a long-chain fatty alcohol + 2 NAD(+) + H2O
Not balanced or not checked.
Compounds:
- NADH (MNXM10; chebi:57945), C21H27N7O14P2, charge -2, SMILES NC(=O)C1=CN([C@@H]2O[C@H](COP(=O)([O-])OP(=O)([O-])OC[C@H]3O[C@@H](N4C=NC5=C4N=CN=C5N)[C@H](O)[C@@H]3O)[C@@H](O)[C@H]2O)C=CC1
- Long-Chain-Carboxylates (MNXM528006; seedM:cpd27422), CHO2*, charge 0, SMILES [*]C(=O)O[H]
- a long-chain fatty alcohol (MNXM731259; metacycM:Long-chain-alcohols), C13H27O*, charge 0, SMILES [*]CCCCCCCCCCCCCO
- NAD(+) (MNXM8; chebi:57540), C21H26N7O14P2, charge -1, SMILES NC(=O)C1=CC=C[N+]([C@@H]2O[C@H](COP(=O)([O-])OP(=O)([O-])OC[C@H]3O[C@@H](N4C=NC5=C4N=CN=C5N)[C@H](O)[C@@H]3O)[C@@H](O)[C@H]2O)=C1
- H2O (WATER; mnx:WATER), H2O, charge 0, SMILES [H]O[H]
EC numbers: 1.1.1.192 (long-chain-alcohol dehydrogenase)

The same reaction in each source database:
- ModelSEED rxn20051 (long-chain-alcohol dehydrogenase; LONG-CHAIN-ALCOHOL-DEHYDROGENASE-RXN.c; fatty alcohol oxidoreductase; long-chain alcohol dehydrogenase; long-chain-alcohol:NAD+ oxidoreductase): H2O + 2 NAD + Long-chain-alcohols = 2 NADH + 3 H+ + Long-Chain-Carboxylates
